beta-Cellobiose
KEGG compound C06422
Also called: 1-beta-D-Glucopyranosyl-4-beta-D-glucopyranose

Properties:
* Formula: C12H22O11
* Exact mass: 342.1162
* Mol weight: 342.30

Comment:
* Same as: G00289

Cross-references:
* PubChem: 8657
* ChEBI: 36217
* PDB-CCD: CBI[PDBj]
* NIKKAJI: J6.676A
